Compound: (8E,10S,12Z)-10-Hydroperoxyoctadeca-8,12-dienoate
KEGG compound C20703

## Properties
- Formula: C18H32O4
- Exact mass: 312.2301
- Mol weight: 312.44

## Reactions
- Linoleate + Oxygen <=> (8E,10S,12Z)-10-Hydroperoxyoctadeca-8,12-dienoate (R10577, EC 1.13.11.77)

## Cross-references
- PubChem: 254741172
